YC-17 (cpd08791) in ModelSEED biochemistry

formula C25H44NO6, charge 1, mass 454.0; SMILES CC[C@H]1OC(=O)[C@H](C)[C@@H](O[C@@H]2O[C@H](C)C[C@H]([NH+](C)C)[C@H]2O)[C@@H](C)C[C@@H](C)C(=O)/C=C/[C@H]1C; InChIKey DZGHWPQKGWXOHD-NHLONWFASA-O

Synonyms: (3R,4S,5S,7R,9E,11R,12R)-12-ethyl-3,5,7,11-tetramethyl-2,8-dioxooxacyclododec-9-en-4-yl 3,4,6-trideoxy-3-(dimethylammonio)-beta-D-xylo-hexopyranoside; 10-Deoxymethymycin; 10-deoxymethymycin; Antibiotic YC 17(1+); YC-17(1+)

KEGG C11994; MetaCyc CPD-13830; ChEBI 63307

Formed in:
- dTDP-D-desosamine + 10-Deoxymethynolide <=> H+ + dTDP + YC-17 (rxn04321, EC 2.4.1.277)
- H2O [inside] + ATP [inside] + YC-17 [inside] => ADP [inside] + Phosphate [inside] + H+ [inside] + YC-17 [outside] (rxn18770, EC 3.6.3.44)
- dTDP-alpha-D-desosamine + 10-Deoxymethynolide <=> H+ + dTDP + YC-17 (rxn39726, EC 2.4.1.277)
Consumed in:
- NADPH + O2 + H+ + YC-17 => H2O + NADP + Neomethymycin (rxn04323, EC 1.14.13.185)
- NADPH + O2 + H+ + YC-17 => H2O + NADP + Methymycin (rxn04324)
- 2 NADPH + 2 O2 + 2 H+ + YC-17 => 2 H2O + 2 NADP + Novamethymycin (rxn40376)
- O2 + 2 H+ + YC-17 + 2 Reduced-ferredoxins <=> H2O + Neomethymycin + 2 Oxidized-ferredoxins (rxn43547)
- O2 + 2 H+ + YC-17 + 2 Reduced-ferredoxins <=> H2O + Methymycin + 2 Oxidized-ferredoxins (rxn44765)
- O2 + 2 H+ + YC-17 + 2 reduced [2Fe-2S]-[ferredoxin] <=> H2O + Methymycin + 2 oxidized [2Fe-2S]-[ferredoxin] (rxn51198)
- O2 + 2 H+ + YC-17 + 2 reduced [2Fe-2S]-[ferredoxin] <=> H2O + Neomethymycin + 2 oxidized [2Fe-2S]-[ferredoxin] (rxn51199)
- 2 O2 + 4 H+ + YC-17 + 4 reduced [2Fe-2S]-[ferredoxin] <=> 2 H2O + Novamethymycin + 4 oxidized [2Fe-2S]-[ferredoxin] (rxn51200)